Organism: Homo sapiens

Regulation collected from pathway and interaction resources:
- MYC (Myc proto-oncogene protein) inhibits [this gene product] [SPIKE; PMID 17093053]
- AR (Androgen receptor) induces transcription of [this gene product] [ExTRI, HTRIdb; PMID 17255468, 20610535]
- FOXP3 (Forkhead box protein P3) regulates transcription of [this gene product] [HTRIdb; PMID 20554955]

Intercellular roles and location: intracellular, receptor
NetPath pathways: Corticotropin-releasing hormone (CRH); Interleukin-4 (IL-4)
SignaLink pathways: T-cell receptor

Target: GRK3
Identifier: P35626
Protein name: G protein-coupled receptor kinase 3